Organism: Homo sapiens

Complexes listed under this subunit:
1. S100A4 x2, [this subunit] [PDB; PDB:4cfq, PDB:2lnk, PDB:4cfr, PDB:4eto, PDB:3zwh]

Subunit: MYH9